A compound

## Properties
- Formula: C18H26N2O5S
- Exact mass: 382.1562
- Mol weight: 382.48

## Classification
- Pesticides > Pesticides > Insecticides > Carbamate insecticides

Name of this compound: Furathiocarb
KEGG compound C18650

## Cross-references
- CAS: 65907-30-4
- PubChem: 124489324
- ChEBI: 38504
